Automatic matches of the figure's words to Homo sapiens gene names (unchecked): PTEN, GRB2, DEPTOR, NF1, PDK1, SGK1, TSC2, TSC1, TBC1D7, RHEB, MT-TA, MAF1, SLC38A9, RPS6, EEF2K, EEF2, EIF4B, PDCD4

Caption: Schematic representation of mTOR signaling to the translational machinery. Growth factors stimulate mTORC1 signaling by activating receptor tyrosine kinases (RTKs) located at the plasma membrane. Various adaptor proteins convert these extracellular signals by stimulating the PI3K/AKT and Ras/ERK pathways. Many additional cues promote mTORC1 activation, including glucose and amino acids via small Rag GTPases, which help translocate mTORC1 to the surface of lysosomes. In turn, insufficient energy resources (energy stress) and hypoxia inactivate mTORC1 via the LKB1/AMPK pathway and REDD1, respectively. mTORC2 also responds to agonists that stimulate the production of phosphatidylinositol-3,4,5-triphosphate (PIP3) and promotes the activity of AGC kinase family members (PKC, AKT, and SGK) by phosphorylating residues located in their hydrophobic motifs. mTORC1 modulates mRNA translation by promoting the phosphorylation of downstream substrates, including the 4E-BPs and S6Ks, the latter having phosphorylation substrates of their own (e.g. eIF4B, rpS6, PDCD4, and SKAR). Red T-bars represent inhibitory signals, whereas black arrows indicate stimulatory signals. P denotes phosphorylation. Abbreviations and detailed explanations about this signaling network are provided in the text.
Paper: Signaling Pathways Involved in the Regulation of mRNA Translation. Philippe P. Roux, et al. Mol Cell Biol. 2018 Jun 15;38(12):e00070-18. PMC5974435, FIG 1
Pathway figure: MTOR signaling to the translational machinery
